Organism: Streptococcus thermophilus CNRZ1066
Source: RegPrecise 3
Regulator type: RNA regulatory element
Size: 1 genes in 1 operons
Method: comparative genomics reconstruction; positions are relative to the first gene's start codon

Regulated operons:
Operon ileS
  Element: TATTAGCGAATAAGA... at -260 (score 91.4)
  ileS (str0741): Isoleucyl-tRNA synthetase (EC 6.1.1.5)

Regulon: T-box(Ile) regulon
Biological process: Amino acid metabolism
Effector: Ile-tRNA
Regulator family: RF00230
Regulog: T-box(Ile) - Streptococcaceae
